MIR148A (microRNA 148a)
Signalling relations curated in SPIKE. Organism: Homo sapiens.

Downstream: MIR148A inhibits (-) RPS6KA5. Luciferase activity assay [Fujita 2010, PMID 20406806]
Downstream: MIR148A inhibits (-) DNMT3B [Duursma 2008, PMID 18367714]
Downstream: MIR148A inhibits (-) DNMT1. Luciferase activity assay [Braconi 2010, PMID 20146264]
Downstream: MIR148A inhibits (-) NR1I2 [Takagi 2008, PMID 18268015]